Pathway figure: Graphical illustration of the function and mechanism of miR‐144‐3p in combination with hBMSCs
Paper: Human bone marrow mesenchymal stem cell‐derived extracellular vesicles impede the progression of cervical cancer via the miR‐144‐3p/CEP55 pathway. Qin Meng, et al. J Cell Mol Med. 2021 Feb;25(4):1867-1883. PMC7882924, F9
Text mining of the figure suggests these Homo sapiens genes: CCND1, CDK4, CDH1

Caption: A graphical illustration of the function and mechanism of miR‐144‐3p in combination with hBMSCs. miR‐144‐3p can be transferred into cervical cancer cells via hBMSCs‐derived EVs. In cervical cancer cells, miR‐144‐3p exerts inhibitory effects on cervical cancer cell proliferation, migration and invasion, the mechanism of which depends on targeting relationship with CEP55
